Pathway figure: Synaptic Plasticity in Health and Disease
Paper: Glutamate Receptors and Synaptic Plasticity in Health and Disease: A Personal Journey. Graham L. Collingridge, et al. Hippocampus. 2026 Jan 18;36(1). PMC12812506, F6
Candidate Homo sapiens genes, from OCR of the figure and alias matching: BDNF, CORT, GC, RYK
Candidate Mus musculus genes, from OCR of the figure and alias matching: Bdnf, Cort, Gc, Ryk, Ltp

Caption: Synaptic Plasticity in Health and Disease. (A) The activation of NMDARs, typically by high frequency stimulation (HFS), leads to long‐term potentiation (LTP), which involves an increase in the number and properties of synaptic AMPARs (Benke et al. 1998). There may also be an increase in spine size and/or number. In contrast, low‐frequency stimulation (LTD) typically induces long‐term depression (LTD) and spine shrinkage. These processes are readily reversible. Amongst the many molecular components that link NMDAR activation to alterations in AMPAR function is GSK3 (Peineau et al. 2007). During LTD, GSK3 is activated by dephosphorylation and it then phosphorylates numerous substrates, including tau (Kimura et al. 2014). During LTP, GSK3 is inhibited by phosphorylation via a pathway involving PI3K and AKT (PKB). Critically, when LTP is induced, LTD is suppressed via this pathway (Peineau et al. 2007). (B) In many brain disorders, the LTP/LTD balance becomes upset, as exemplified here in the context of AD. Once toxic oligomeric species of Abeta (Aβ) get into a synapse (Whitcomb et al. 2015), they can rapidly trigger a cascade that results in caspase‐3‐mediated cleavage of AKT (Jo et al. 2011). This results in run‐away activation of tau leading to excessive LTD and, if left unchecked, irreversible synapse and eventually neuron loss. The hyperphosphorylated tau accumulates as tangles marking the dead neurons. This pathway links plaques to tangles in a well‐defined molecular cascade. (C) Lifestyle affects synaptic health via this pathway. For example, cognitive training most probably engages the LTP cascade, and thereby keeps LTD in check. “A crossword a day keeps the doctor away.” One result of diet is the level of activation of insulin receptors, which is likely protective of synapses via the classical insulin signaling pathway (Insulin receptor (IR)—PI3K—PKB (AKT)—GSK3). Insulin resistance would be expected to reduce this protective effect. Exercise increases BDNF, which also signals via PI3K and may promote LTP and reduce LTD via this pathway. Exercise also increases cortisol/corticosterone, which activates PKA. PKA also phosphorylates GSK3 to inhibit its function. Acute stress enhances LTP via activation of glucocorticoid receptors (GCs), activation of PKA, and insertion of CP‐AMPARs (Whitehead et al. 2013). More generally, many lifestyle factors may shift the LTP/LTD balance via regulation of the core GSK3 pathway
